uxt (ZFIN:ZDB-GENE-040912-118)
GO-CAM causal activity model. Organism: Danio rerio.

Annotated activities:
- uxt acts causally upstream of or within angiogenesis [PMID 25617435]
- uxt acts causally upstream of or within negative regulation of Notch signaling pathway [PMID 25617435]
Other statements:
- uxt (located in chromatin) [PMID 25617435]